Reaction: NADH + H(+) + Ketone = Secondary alcohol + NAD(+)
Mass and charge balanced.

The same reaction in each source database:
- ModelSEED: NAD + Secondary alcohol = NADH + H+ + Ketone

Names: Secondary_alcohol:NAD+ oxidoreductase; R00624; alcohol dehydrogenase
EC numbers: 1.1.1.1 (alcohol dehydrogenase)
Source identifiers: ModelSEED rxn05872
MetaNetX MNXR146997
